Bckdha (MGI:MGI:107701)
Organism: Mus musculus
Type: Gene Ontology causal activity model

Other statements:
- Bckdha (located in mitochondrion (part of brain)) [high throughput direct assay: PMID 14651853]
- Bckdha (located in mitochondrion (part of heart)) [high throughput direct assay: PMID 14651853]
- Bckdha (located in mitochondrion (part of liver)) [high throughput direct assay: PMID 14651853]
- Bckdha (located in mitochondrion (part of metanephros)) [high throughput direct assay: PMID 14651853]
- Bckdha (located in mitochondrion) [high throughput direct assay: PMID 18614015]